Gmeb2, glucocorticoid modulatory element binding protein 2 (Macaca mulatta)
============================================================

Lipid-related gene in the LIPID MAPS Proteome Database (LMP012791). Gene ID 83635. UniProt O88873.

Alternate names: glucocorticoid modulatory element-binding protein 2; GMEB-2;
Map Location: 3q43
Summary: modulates transactivation by the glucocorticoid receptor and initiation of parvovirus replication; may play important roles in development and differentiation [RGD, Feb 2006]